# CCL4L1
Organism: Homo sapiens
Protein name: C-C motif chemokine 4-like

Receptors in cell-cell communication lists:
1. ACKR2 (Atypical chemokine receptor 2): listed by Cellinker (via LIANA), ICELLNET (via LIANA), ICELLNET v2, LIANA consensus, NicheNet v2; Chemokine: CC; PMID 22633458
2. CCR5 (C-C chemokine receptor type 5): listed by ConnectomeDB2025, LIANA consensus, NicheNet v1, NicheNet v2, connectomeDB2020; secreted ligand; PMID 15240137
3. CCR1 (C-C chemokine receptor type 1): listed by ConnectomeDB2025, LIANA consensus, NicheNet v2, connectomeDB2020; secreted ligand; PMID 15240137
4. CCR3 (C-C chemokine receptor type 3): listed by ConnectomeDB2025, LIANA consensus, NicheNet v2, connectomeDB2020; secreted ligand; PMID 15240137
5. FFAR2 (Free fatty acid receptor 2): listed by CellPhoneDB (via LIANA), LIANA consensus
6. GPR101 (Probable G protein-coupled receptor 101): listed by CellPhoneDB (via LIANA), LIANA consensus
7. GPR151 (G protein-coupled receptor 151): listed by CellPhoneDB (via LIANA), LIANA consensus
8. GPR152 (Probable G protein-coupled receptor 152): listed by CellPhoneDB (via LIANA), LIANA consensus
9. GPR42 (G protein-coupled receptor 42): listed by CellPhoneDB (via LIANA), LIANA consensus
10. VSIR (V-type immunoglobulin domain-containing suppressor of T-cell activation): listed by CellPhoneDB (via LIANA), LIANA consensus
11. PGRMC2 (Membrane-associated progesterone receptor component 2): listed by CellPhoneDB (via LIANA)